Text mining of the figure suggests these Homo sapiens genes: PTEN, PDK1, RHEB

Caption: PI3K/PTEN–mTOR pathway. mTOR is activated by signaling through the PI3K–Akt pathway, regulating cell growth and proliferation. PTEN, TSC1, and TSC2 act as negative regulators of the mTOR pathway, and removal leads to hyperactivation of mTOR. mTOR complex 1 (mTORC1) signaling requires activation of the adaptor protein raptor, and mTOR complex 2 (mTORC2), which is largely insensitive to acute rapamycin treatment, requires activation of the rictor protein. Although regulation of mTORC2 is less clearly defined, it has been linked to cytoskeleton organization.
Paper: Mechanisms regulating neuronal excitability and seizure development following mTOR pathway hyperactivation. Candi L. LaSarge, et al. Front Mol Neurosci. 2014;7:18. PMC3953715, FIGURE 1
Pathway figure: PI3K/PTEN–mTOR pathway
